Candidate Homo sapiens genes, from OCR of the figure and alias matching: DSC2, PSCA, OFD1
Candidate Mus musculus genes, from OCR of the figure and alias matching: Dsc2, Psca, Ofd1

Caption: In the presence of oxygen or sterols, Sre1 is retained in the ER by the sterol sensor Scp1. Additionally, Sre1N produced from basal cycling is bound by Ofd1 and degraded. In the absence of oxygen or sterols, Sre1-Scp1 traffics to the Golgi where the Dsc E3 ligase complex, the rhomboid protease Rbd2, and Cdc48 are required for Sre1 cleavage and Sre1N release. Also under low oxygen, Ofd1 is inhibited by Nro1, releasing Sre1N to enter the nucleus and upregulate its own transcription as well as additional hypoxic responsive genes.
Paper: Oxygen-responsive transcriptional regulation of lipid homeostasis in fungi: Implications for anti-fungal drug development. Risa Burr, et al. Semin Cell Dev Biol. 2018 Sep;81:110-120. PMC5826825, F2
Pathway figure: Oxygen-responsive transcriptional regulation of lipid homeostasis in fungi: Implications for anti-fungal drug development
